A mathematical model

Compartments: default_compartment (size 1e-18); geometry (size 1.6667e-18)

Species
- Im_minus_nNOS [geometry]: initial 1
- Imidazole [geometry]: initial 0
- NOH_minus_Arginine [geometry]: initial 6000
- Im_minus_nNOS_minus_NOH_minus_Arginine [geometry]: initial 0
- nNOS_minus_NOH_minus_Arginine [geometry]: initial 0

Reactions
1. Imidazole_release: Im_minus_nNOS_minus_NOH_minus_Arginine [geometry] <=> nNOS_minus_NOH_minus_Arginine [geometry] + Imidazole [geometry]
   rate = kf * Im_minus_nNOS_minus_NOH_minus_Arginine - kb * nNOS_minus_NOH_minus_Arginine * Imidazole
   with kf = 9.5e-17 litre second^-1, kb = 1.16667e-19 litre^2 10^-6 mole^-1 second^-1
   Release of Imidazole from complex of NOH-Arginine and Imidazole bound rat brain neuronal Nitric Oxide Synthase. Abu-Soud HM et al. Biochemistry. 1999 21;38(38):12446-51.
2. NOH_minus_Arginine_binding: NOH_minus_Arginine [geometry] + Im_minus_nNOS [geometry] <=> Im_minus_nNOS_minus_NOH_minus_Arginine [geometry]
   rate = kf * NOH_minus_Arginine * Im_minus_nNOS - kb * Im_minus_nNOS_minus_NOH_minus_Arginine
   with kf = 4.16667e-17 litre^2 10^-6 mole^-1 second^-1, kb = 1.125e-13 litre second^-1
   Binding of NOH-Arginine to Imidazole bound rat brain neuronal Nitric Oxide Synthase. Only Kd is known, Kf and Kb need to be approximated accordingly to match kinetic profiles. Due to lack of appropriate graphs the choice of Kf and Kb here is arbitrary and matches only the Kd. Kd = 2.7mM = 2700uM Abu-Soud HM et al. Biochemistry. 1999 21;38(38):12446-51.

This is Abu-Soud1999_NOHArginine (BioModels MODEL9088294310).

Publication: PMID 10493814